Type: natural product, approved drug

Targets:
- TAS2R14 [TAS2R14] (agonist; human; PMID 20022913)
- TAS2R40 [TAS2R40] (agonist; human; PMID 20022913)
- K2P18.1 (channel blocker)
- Kv2.2 [KCNB2] (channel blocker; pIC50 4.9; human; PMID 9612272)
- Plasma membrane monoamine transporter [SLC29A4] (inhibitor, inhibition, non-selective; pKi 4.6; human; PMID 16099839, 27506881)
- Plasmodium falciparum purine nucleoside phosphorylase (inhibitor; pKi 6.9; plasmodium falciparum; PMID 30602534)
- VRAC (channel blocker, non-selective; human)

Ligand: quinine